Reaction: 1-[3-(dimethylamino)propyl]-1-(4-fluorophenyl)-1,3-dihydro-2-benzofuran-5-carbonitrile = Citalopram aldehyde
Not balanced or not checked.
Compounds:
- 1-[3-(dimethylamino)propyl]-1-(4-fluorophenyl)-1,3-dihydro-2-benzofuran-5-carbonitrile (MNXM146538; chebi:77397), C20H21FN2O, charge 0, SMILES CN(C)CCCC1(C2=CC=C(F)C=C2)OCC2=C1C=CC(C#N)=C2
- Citalopram aldehyde (MNXM3565; chebi:80607), C18H14FNO2, charge 0, SMILES N#CC1=CC2=C(C=C1)C(CCC=O)(C1=CC=C(F)C=C1)OC2

The same reaction in each source database:
- ModelSEED: Citalopram = Citalopram aldehyde

Names: CHLREDRAFT_187700 hypothetical protein  [SP:A8I0K5_CHLRE]; CHLREDRAFT_187700 hypothetical protein [SP:A8I0K5_CHLRE]; R_R08346_c; monoamine oxidase
EC numbers: 1.4.3.4 (monoamine oxidase)
Source identifiers: ModelSEED rxn11873
MetaNetX MNXR136746
